acetate--CoA ligase (ADP-forming)
Rhea reaction RHEA:29843

Enzyme classification: EC 6.2.1.13, acetate--CoA ligase (ADP-forming)
Equation: propanoate + ATP + CoA = propanoyl-CoA + ADP + phosphate
Left side:
- propanoate [propionate]: CHEBI:17272; formula C3H5O2, charge -1; SMILES CCC(=O)[O-]
- ATP [ATP(4−)]: CHEBI:30616; formula C10H12N5O13P3, charge -4; SMILES Nc1ncnc2c1ncn2[C@@H]1O[C@H](COP(=O)([O-])OP(=O)([O-])OP(=O)([O-])[O-])[C@@H](O)[C@H]1O
- CoA [coenzyme A(4−)]: CHEBI:57287; formula C21H32N7O16P3S, charge -4; SMILES CC(C)(COP(=O)([O-])OP(=O)([O-])OC[C@H]1O[C@@H](n2cnc3c(N)ncnc32)[C@H](O)[C@@H]1OP(=O)([O-])[O-])[C@@H](O)C(=O)NCCC(=O)NCCS
Right side:
- propanoyl-CoA [propionyl-CoA(4−)]: CHEBI:57392; formula C24H36N7O17P3S, charge -4; SMILES CCC(=O)SCCNC(=O)CCNC(=O)[C@H](O)C(C)(C)COP(=O)([O-])OP(=O)([O-])OC[C@H]1O[C@@H](n2cnc3c(N)ncnc32)[C@H](O)[C@@H]1OP(=O)([O-])[O-]
- ADP [ADP(3−)]: CHEBI:456216; formula C10H12N5O10P2, charge -3; SMILES Nc1ncnc2c1ncn2[C@@H]1O[C@H](COP(=O)([O-])OP(=O)([O-])[O-])[C@@H](O)[C@H]1O
- phosphate [hydrogenphosphate]: CHEBI:43474; formula HO4P, charge -2; SMILES O=P([O-])([O-])O
Reaction SMILES (left to right): CCC(=O)[O-].NC1=NC=NC2=C1N=CN2[C@@H]1O[C@H](COP(=O)([O-])OP(=O)([O-])OP(=O)([O-])[O-])[C@@H](O)[C@H]1O.CC(C)(COP(=O)([O-])OP(=O)([O-])OC[C@H]1O[C@@H](N2C=NC3=C2N=CN=C3N)[C@H](O)[C@@H]1OP(=O)([O-])[O-])[C@@H](O)C(=O)NCCC(=O)NCCS>>CCC(=O)SCCNC(=O)CCNC(=O)[C@H](O)C(C)(C)COP(=O)([O-])OP(=O)([O-])OC[C@H]1O[C@@H](N2C=NC3=C2N=CN=C3N)[C@H](O)[C@@H]1OP(=O)([O-])[O-].NC1=NC=NC2=C1N=CN2[C@@H]1O[C@H](COP(=O)([O-])OP(=O)([O-])[O-])[C@@H](O)[C@H]1O.O=P([O-])([O-])O
Status: approved, chemically balanced.
Cross-references: MetaCyc PROPANOATECOA-LIGASE-RXN; KEGG R00920

Enzymes curated in Swiss-Prot (3 proteins, 2 organisms):
- Archaeoglobus fulgidus (strain ATCC 49558 / DSM 4304 / JCM 9628 / NBRC 100126 / VC-16): AF_1211, Acyl-CoA synthetase [ADP-forming] I (O29057; experimental; PMID:11790732)
- Pyrococcus furiosus (strain ATCC 43587 / DSM 3638 / JCM 8422 / Vc1): acdBI, Acyl-CoA synthetase [ADP-forming] I subunit beta (E7FHP1; experimental; PMID:9119024); acdAI, Acyl-CoA synthetase [ADP-forming] I subunit alpha (E7FI45; experimental; PMID:9119024)

Literature: PMID:9119024
